MNXR163977: reaction in the MetaNetX namespace

Reaction: O-(S-19-(4-hydroxyphenyl)-nonadecanoylpantetheine-4'-phosphoryl)serine residue + H(+) + AMP = a holo-[(phenol)carboxyphthiodiolenone synthase] + 19-(4-hydroxyphenyl)nonadecanoyl-5'-AMP
Mass and charge balanced.
Compounds:
- O-(S-19-(4-hydroxyphenyl)-nonadecanoylpantetheine-4'-phosphoryl)serine residue (MNXM1091426; chebi:133301), C39H65N3O10PS*2, charge -1, SMILES [*]N[C@@H](COP(=O)([O-])OCC(C)(C)[C@@H](O)C(=O)NCCC(=O)NCCSC(=O)CCCCCCCCCCCCCCCCCCC1=CC=C(O)C=C1)C([*])=O
- H(+) (MNXM1; mnx:PROTON), H, charge 1, SMILES [H+]
- AMP (MNXM728294; chebi:456215), C10H12N5O7P, charge -2, SMILES NC1=NC=NC2=C1N=CN2[C@@H]1O[C@H](COP(=O)([O-])[O-])[C@@H](O)[C@H]1O
- a holo-[(phenol)carboxyphthiodiolenone synthase] (MNXM162570; metacycM:PpsAE-PKS-Protein), C14H25N3O8PS*2, charge -1, SMILES [*]N[C@@H](COP(=O)([O-])OCC(C)(C)[C@@H](O)C(=O)NCCC(=O)NCCS)C([*])=O
- 19-(4-hydroxyphenyl)nonadecanoyl-5'-AMP (MNXM162735; chebi:91235), C35H53N5O9P, charge -1, SMILES NC1=NC=NC2=C1N=CN2[C@@H]1O[C@H](COP(=O)([O-])OC(=O)CCCCCCCCCCCCCCCCCCC2=CC=C(O)C=C2)[C@@H](O)[C@H]1O

The same reaction in each source database:
- MetaCyc RXN-18536: 19-(4-hydroxyphenyl)nonadecanoyl adenylate + a holo-[(phenol)carboxyphthiodiolenone synthase] => a 19-(4-hydroxyphenyl)-nonadecanoyl-[(phenol)carboxyphthiodiolenone synthase] + AMP + H+
